1-Methyl-4-phenylpyridinium (part 2 of 10)
Homo sapiens, Comparative Toxicogenomics Database, MeSH D015655

- Rosiglitazone inhibits the reaction [1-Methyl-4-phenylpyridinium results in decreased expression of BCL2 mRNA] (PMID 17266988)
- sirtinol inhibits the reaction [rhodioloside inhibits the reaction [1-Methyl-4-phenylpyridinium results in decreased expression of BCL2 protein]] (PMID 28851138)
- SOS1-IT1 affects the reaction [1-Methyl-4-phenylpyridinium results in decreased expression of BCL2 protein] (PMID 35279586)
- sphingosine 1-phosphate inhibits the reaction [1-Methyl-4-phenylpyridinium results in increased expression of BCL2 mRNA] (PMID 24399507)
- squamosamide inhibits the reaction [1-Methyl-4-phenylpyridinium results in decreased expression of BCL2 protein] (PMID 21295016)
- UCA1 affects the reaction [1-Methyl-4-phenylpyridinium results in decreased expression of BCL2 protein] (PMID 36515797)
- Curcumin inhibits the reaction [1-Methyl-4-phenylpyridinium results in decreased expression of BCL2L1 protein] (PMID 30463061)
- INS protein promotes the reaction [1-Methyl-4-phenylpyridinium results in increased expression of BCL2L2 mRNA] (PMID 26364587)
- astragaloside A inhibits the reaction [1-Methyl-4-phenylpyridinium results in decreased expression of BCS1L protein] (PMID 22278385)
- Biological Products inhibits the reaction [1-Methyl-4-phenylpyridinium results in decreased expression of BDNF mRNA] (PMID 32059401)
- 1-Methyl-4-phenylpyridinium promotes the reaction [LRRK2 gene mutant form results in increased expression of BECN1 protein] (PMID 25017139)
- Flufenamic Acid inhibits the reaction [1-Methyl-4-phenylpyridinium results in increased expression of BID protein] (PMID 27957685)
- TRPM2 protein promotes the reaction [1-Methyl-4-phenylpyridinium results in increased expression of BID protein] (PMID 27957685)
- BMP2 protein inhibits the reaction [1-Methyl-4-phenylpyridinium results in decreased expression of TH protein] (PMID 20007850)
- U 0126 affects the reaction [1-Methyl-4-phenylpyridinium affects the expression of CACNB3 mRNA] (PMID 12710931)
- ELAVL1 protein affects the reaction [MIR326 affects the reaction [1-Methyl-4-phenylpyridinium results in increased cleavage of CASP1 protein]] (PMID 32968928)
- genkwanin inhibits the reaction [1-Methyl-4-phenylpyridinium results in increased expression of CASP1 protein] (PMID 34481870)
- HOTAIR affects the reaction [1-Methyl-4-phenylpyridinium results in increased cleavage of CASP1 protein] (PMID 32968928)
- HOTAIR affects the reaction [1-Methyl-4-phenylpyridinium results in increased expression of CASP1 mRNA] (PMID 32968928)
- HOTAIR affects the reaction [MIR326 affects the reaction [1-Methyl-4-phenylpyridinium results in increased cleavage of CASP1 protein]] (PMID 32968928)
- MIR326 affects the reaction [1-Methyl-4-phenylpyridinium results in increased cleavage of CASP1 protein] (PMID 32968928)
- chikusetsusaponin V inhibits the reaction [1-Methyl-4-phenylpyridinium results in increased expression of CASP12 mRNA] (PMID 25073091)
- TXN protein inhibits the reaction [1-Methyl-4-phenylpyridinium results in increased cleavage of CASP12 protein] (PMID 24140863)
- 1-Methyl-4-phenylpyridinium affects the reaction [EEF1A2 protein affects the cleavage of CASP3 protein] (PMID 35594436)
- 1-Methyl-4-phenylpyridinium promotes the reaction [LRRK2 gene mutant form results in increased activity of CASP3 protein] (PMID 25017139)
- 1-Methyl-4-phenylpyridinium results in increased activity of and results in increased cleavage of CASP3 protein (PMID 34732784)
- 1-Methyl-4-phenylpyridinium results in increased cleavage of and results in increased activity of CASP3 protein (PMID 23997112)
- 1-Methyl-4-phenylpyridinium results in increased expression of and results in increased activity of CASP3 protein (PMID 34481870)
- 1-methylpropyl-2-imidazolyl disulfide inhibits the reaction [schisanhenol inhibits the reaction [1-Methyl-4-phenylpyridinium results in increased activity of CASP3 protein]] (PMID 34732784)
- 2,3,5,4'-tetrahydroxystilbene 2-O-glucopyranoside inhibits the reaction [1-Methyl-4-phenylpyridinium results in increased activity of CASP3 protein] (PMID 21497157, 28187263)
- 2-(4-morpholinyl)-8-phenyl-4H-1-benzopyran-4-one inhibits the reaction [amentoflavone inhibits the reaction [1-Methyl-4-phenylpyridinium results in increased expression of CASP3 protein modified form]] (PMID 28185818)
- 8-phenyl-6a,7,8,9,9a,10-hexahydro-6H-isoindolo(5,6-g)quinoxaline-7,9-dione inhibits the reaction [1-Methyl-4-phenylpyridinium results in increased activity of CASP3 protein] (PMID 20946892)
- Acetylcysteine inhibits the reaction [1-Methyl-4-phenylpyridinium results in increased activity of CASP3 protein] (PMID 35810264)
- AKT activator SC79 inhibits the reaction [1-Methyl-4-phenylpyridinium results in increased activity of CASP3 protein] (PMID 31342299)
- AKT activator SC79 inhibits the reaction [1-Methyl-4-phenylpyridinium results in increased expression of CASP3 protein modified form] (PMID 31342299)
- amentoflavone inhibits the reaction [1-Methyl-4-phenylpyridinium results in increased expression of CASP3 protein modified form] (PMID 28185818)
- astragaloside A inhibits the reaction [1-Methyl-4-phenylpyridinium results in increased cleavage of CASP3 protein] (PMID 22278385)
- atractylenolide I inhibits the reaction [1-Methyl-4-phenylpyridinium results in increased expression of CASP3 protein] (PMID 28481321)
- CDIP1 protein inhibits the reaction [MIR214 inhibits the reaction [1-Methyl-4-phenylpyridinium results in increased cleavage of CASP3 protein]] (PMID 35481549)
- Curcumin inhibits the reaction [1-Methyl-4-phenylpyridinium results in increased expression of CASP3 protein modified form] (PMID 30463061)
- DNM1L protein promotes the reaction [1-Methyl-4-phenylpyridinium results in increased expression of CASP3 protein modified form] (PMID 31253394)
- echinacoside inhibits the reaction [1-Methyl-4-phenylpyridinium results in increased activity of CASP3 protein] (PMID 27432061)
- EEF1A2 protein affects the reaction [1-Methyl-4-phenylpyridinium results in increased cleavage of CASP3 protein] (PMID 35594436)
- [EEF1A2 protein affects the susceptibility to 1-Methyl-4-phenylpyridinium] which affects the cleavage of CASP3 protein (PMID 37051183)
- [EEF1A2 protein affects the susceptibility to 1-Methyl-4-phenylpyridinium] which affects the expression of CASP3 mRNA (PMID 37051183)
- ELAVL1 protein promotes the reaction [1-Methyl-4-phenylpyridinium results in increased expression of CASP3 protein modified form] (PMID 31253394)
- Flufenamic Acid inhibits the reaction [1-Methyl-4-phenylpyridinium results in increased expression of CASP3 protein modified form] (PMID 27957685)
- GADD45A inhibits the reaction [1-Methyl-4-phenylpyridinium results in increased expression of CASP3 protein modified form] (PMID 25469469)
- genkwanin inhibits the reaction [1-Methyl-4-phenylpyridinium results in increased expression of and results in increased activity of CASP3 protein] (PMID 34481870)
- geranylgeranylacetone inhibits the reaction [1-Methyl-4-phenylpyridinium results in increased activity of and results in increased cleavage of CASP3 protein] (PMID 34732784)
- ginkgetin inhibits the reaction [1-Methyl-4-phenylpyridinium results in increased cleavage of CASP3 protein] (PMID 25968939)
- GPX1 protein inhibits the reaction [1-Methyl-4-phenylpyridinium results in increased activity of CASP3 protein] (PMID 12523938)
- GSK3B protein inhibits the reaction [MIR15B mRNA inhibits the reaction [1-Methyl-4-phenylpyridinium results in increased cleavage of CASP3 protein]] (PMID 30302821)
- GSK3B protein inhibits the reaction [SNHG1 mutant form inhibits the reaction [1-Methyl-4-phenylpyridinium results in increased cleavage of CASP3 protein]] (PMID 30302821)
- KPNA4 protein inhibits the reaction [MIR671 mRNA inhibits the reaction [1-Methyl-4-phenylpyridinium results in increased cleavage of CASP3 protein]] (PMID 36515797)
- luteolin-7-glucoside inhibits the reaction [1-Methyl-4-phenylpyridinium results in increased expression of CASP3 protein modified form] (PMID 31381935)
- mangostin inhibits the reaction [1-Methyl-4-phenylpyridinium results in increased activity of CASP3 protein] (PMID 26357513)
- miltirone inhibits the reaction [1-Methyl-4-phenylpyridinium results in increased activity of CASP3 protein] (PMID 35810264)
- MIR1277 promotes the reaction [NEAT1 protein promotes the reaction [1-Methyl-4-phenylpyridinium results in increased cleavage of CASP3 protein]] (PMID 33069733)
- MIR135B mRNA inhibits the reaction [1-Methyl-4-phenylpyridinium results in increased cleavage of CASP3 protein] (PMID 28484287)
- MIR15B mRNA inhibits the reaction [1-Methyl-4-phenylpyridinium results in increased cleavage of CASP3 protein] (PMID 30302821)
- MIR200A mRNA inhibits the reaction [1-Methyl-4-phenylpyridinium results in increased expression of CASP3 protein modified form] (PMID 32016794)
- MIR212 mRNA inhibits the reaction [1-Methyl-4-phenylpyridinium results in increased activity of CASP3 protein] (PMID 29611404)
- MIR214 inhibits the reaction [1-Methyl-4-phenylpyridinium results in increased cleavage of CASP3 protein] (PMID 35481549)
- MIR29A inhibits the reaction [1-Methyl-4-phenylpyridinium results in increased cleavage of CASP3 protein] (PMID 36174668)
- MIR671 affects the reaction [UCA1 affects the reaction [1-Methyl-4-phenylpyridinium results in increased cleavage of CASP3 protein]] (PMID 36515797)
- MIR671 mRNA inhibits the reaction [1-Methyl-4-phenylpyridinium results in increased cleavage of CASP3 protein] (PMID 36515797)
- MIR6862-1 mRNA promotes the reaction [1-Methyl-4-phenylpyridinium results in increased activity of CASP3 protein] (PMID 33414358)
- NDFIP1 protein inhibits the reaction [1-Methyl-4-phenylpyridinium results in increased activity of CASP3 protein] (PMID 26300475)
- NEAT1 mRNA affects the reaction [1-Methyl-4-phenylpyridinium results in increased cleavage of CASP3 protein] (PMID 29575151)
- NEAT1 protein promotes the reaction [1-Methyl-4-phenylpyridinium results in increased cleavage of CASP3 protein] (PMID 33069733)
- Nitroprusside inhibits the reaction [MIR135B mRNA inhibits the reaction [1-Methyl-4-phenylpyridinium results in increased cleavage of CASP3 protein]] (PMID 28484287)
- N,N'-bis(2-hydroxybenzyl)ethylenediamine-N,N'-diacetic acid inhibits the reaction [1-Methyl-4-phenylpyridinium results in increased activity of CASP3 protein] (PMID 12523938)
- rhodioloside inhibits the reaction [1-Methyl-4-phenylpyridinium results in increased activity of CASP3 protein] (PMID 28851138)
- Rosiglitazone inhibits the reaction [1-Methyl-4-phenylpyridinium results in decreased expression of CASP3 protein] (PMID 17266988)
- schisanhenol inhibits the reaction [1-Methyl-4-phenylpyridinium results in increased activity of and results in increased cleavage of CASP3 protein] (PMID 34732784)
- Selegiline inhibits the reaction [1-Methyl-4-phenylpyridinium results in increased expression of CASP3 mRNA] (PMID 14724376)
- sirtinol inhibits the reaction [rhodioloside inhibits the reaction [1-Methyl-4-phenylpyridinium results in increased activity of CASP3 protein]] (PMID 28851138)
- SNHG12 inhibits the reaction [1-Methyl-4-phenylpyridinium results in increased cleavage of CASP3 protein] (PMID 34783303)
- SNHG1 mutant form inhibits the reaction [1-Methyl-4-phenylpyridinium results in increased cleavage of CASP3 protein] (PMID 30302821)
- SNHG1 protein inhibits the reaction [MIR15B mRNA inhibits the reaction [1-Methyl-4-phenylpyridinium results in increased cleavage of CASP3 protein]] (PMID 30302821)
- SOS1-IT1 affects the reaction [1-Methyl-4-phenylpyridinium results in increased cleavage of CASP3 protein] (PMID 35279586)
- STAT3 protein promotes the reaction [1-Methyl-4-phenylpyridinium results in increased activity of CASP3 protein] (PMID 28958159)
- tetrakis(4-benzoic acid)porphyriniron(III) inhibits the reaction [1-Methyl-4-phenylpyridinium results in increased activity of CASP3 protein] (PMID 12523938)
- TFRC protein promotes the reaction [1-Methyl-4-phenylpyridinium results in increased activity of CASP3 protein] (PMID 12523938)
- TLR4 protein inhibits the reaction [genkwanin inhibits the reaction [1-Methyl-4-phenylpyridinium results in increased expression of and results in increased activity of CASP3 protein]] (PMID 34481870)
- TRPM2 protein promotes the reaction [1-Methyl-4-phenylpyridinium results in increased activity of CASP3 protein] (PMID 27957685)
- TRPM2 protein promotes the reaction [1-Methyl-4-phenylpyridinium results in increased expression of CASP3 protein modified form] (PMID 27957685)
- UCA1 affects the reaction [1-Methyl-4-phenylpyridinium results in increased cleavage of CASP3 protein] (PMID 36515797)
- AKT activator SC79 inhibits the reaction [1-Methyl-4-phenylpyridinium results in increased activity of CASP9 protein] (PMID 31342299)
- AKT activator SC79 inhibits the reaction [1-Methyl-4-phenylpyridinium results in increased expression of CASP9 protein modified form] (PMID 31342299)
- MIR6862-1 mRNA promotes the reaction [1-Methyl-4-phenylpyridinium results in increased activity of CASP9 protein] (PMID 33414358)
- U 0126 affects the reaction [1-Methyl-4-phenylpyridinium affects the expression of CCNB1 mRNA] (PMID 12710931)
- benzyloxycarbonylleucyl-leucyl-leucine aldehyde inhibits the reaction [1-Methyl-4-phenylpyridinium results in decreased expression of CCND1 protein] (PMID 15247282)
- U 0126 affects the reaction [1-Methyl-4-phenylpyridinium affects the expression of CDC25A mRNA] (PMID 12710931)
- U 0126 affects the reaction [1-Methyl-4-phenylpyridinium affects the expression of CDC27 mRNA] (PMID 12710931)
- U 0126 affects the reaction [1-Methyl-4-phenylpyridinium affects the expression of CDC34 mRNA] (PMID 12710931)
- U 0126 affects the reaction [1-Methyl-4-phenylpyridinium affects the expression of CDH2 mRNA] (PMID 12710931)
- CDIP1 protein inhibits the reaction [MIR214 inhibits the reaction [1-Methyl-4-phenylpyridinium results in increased secretion of IL1B protein]] (PMID 35481549)
- CDIP1 protein inhibits the reaction [MIR214 inhibits the reaction [1-Methyl-4-phenylpyridinium results in increased secretion of IL6 protein]] (PMID 35481549)
- CDIP1 protein inhibits the reaction [MIR214 inhibits the reaction [1-Methyl-4-phenylpyridinium results in increased secretion of TNF protein]] (PMID 35481549)
- MIR214 inhibits the reaction [1-Methyl-4-phenylpyridinium results in increased expression of CDIP1 mRNA] (PMID 35481549)
- MIR214 inhibits the reaction [1-Methyl-4-phenylpyridinium results in increased expression of CDIP1 protein] (PMID 35481549)
- 2-(4-morpholinyl)-8-phenyl-4H-1-benzopyran-4-one affects the reaction [1-Methyl-4-phenylpyridinium affects the expression of CDK16 mRNA] (PMID 12710931)
- CDK5 protein affects the reaction [LRRK2 protein mutant form results in increased susceptibility to 1-Methyl-4-phenylpyridinium] (PMID 26930193)
- U 0126 affects the reaction [1-Methyl-4-phenylpyridinium affects the expression of CDK6 mRNA] (PMID 12710931)
- amentoflavone inhibits the reaction [1-Methyl-4-phenylpyridinium results in increased expression of CDKN1A protein] (PMID 28185818)
- 2-(4-morpholinyl)-8-phenyl-4H-1-benzopyran-4-one affects the reaction [1-Methyl-4-phenylpyridinium affects the expression of CDKN2A mRNA] (PMID 12710931)
- 2-(4-morpholinyl)-8-phenyl-4H-1-benzopyran-4-one affects the reaction [1-Methyl-4-phenylpyridinium affects the expression of CDKN2D mRNA] (PMID 12710931)
- CIB1 protein results in decreased susceptibility to 1-Methyl-4-phenylpyridinium (PMID 28939911)
- [RHEB protein mutant form results in increased expression of CNTF protein] which results in decreased susceptibility to 1-Methyl-4-phenylpyridinium (PMID 25799580)
- [RHEB protein mutant form results in increased expression of CNTFR protein] which results in decreased susceptibility to 1-Methyl-4-phenylpyridinium (PMID 25799580)
- U 0126 affects the reaction [1-Methyl-4-phenylpyridinium affects the expression of COMT mRNA] (PMID 12710931)
- U 0126 affects the reaction [1-Methyl-4-phenylpyridinium affects the expression of COPA mRNA] (PMID 12710931)
- MTERF3 protein promotes the reaction [1-Methyl-4-phenylpyridinium results in decreased expression of COX1 protein] (PMID 35904214)
- MTERF4 protein inhibits the reaction [1-Methyl-4-phenylpyridinium results in decreased expression of COX1 mRNA] (PMID 26102036)
- MTERF4 protein inhibits the reaction [1-Methyl-4-phenylpyridinium results in decreased expression of COX1 protein] (PMID 26102036)
- Dronabinol inhibits the reaction [1-Methyl-4-phenylpyridinium results in decreased expression of COX4I1 protein] (PMID 27366949)
- T 0070907 inhibits the reaction [Dronabinol inhibits the reaction [1-Methyl-4-phenylpyridinium results in decreased expression of COX4I1 protein]] (PMID 27366949)
- U 0126 affects the reaction [1-Methyl-4-phenylpyridinium affects the expression of CSNK1A1 mRNA] (PMID 12710931)
- U 0126 affects the reaction [1-Methyl-4-phenylpyridinium affects the expression of CSNK2A2 mRNA] (PMID 12710931)
- 1-Methyl-4-phenylpyridinium promotes the reaction [LRRK2 gene mutant form results in increased expression of CTSB protein] (PMID 25017139)
- rhodioloside inhibits the reaction [1-Methyl-4-phenylpyridinium results in decreased expression of CYBB protein] (PMID 28851138)
- Simvastatin inhibits the reaction [1-Methyl-4-phenylpyridinium results in increased expression of CYBB protein] (PMID 30513525)
- sirtinol inhibits the reaction [rhodioloside inhibits the reaction [1-Methyl-4-phenylpyridinium results in decreased expression of CYBB protein]] (PMID 28851138)
- Cyclosporine inhibits the reaction [1-Methyl-4-phenylpyridinium affects the localization of CYCS protein] (PMID 15985439)
- NDFIP1 protein inhibits the reaction [1-Methyl-4-phenylpyridinium affects the localization of CYCS protein] (PMID 26300475)
- Nicotine inhibits the reaction [1-Methyl-4-phenylpyridinium affects the localization of CYCS protein] (PMID 15985439)
- MTERF4 protein inhibits the reaction [1-Methyl-4-phenylpyridinium results in decreased expression of CYTB mRNA] (PMID 26102036)
- 2-(4-morpholinyl)-8-phenyl-4H-1-benzopyran-4-one affects the reaction [1-Methyl-4-phenylpyridinium affects the expression of DAG1 mRNA] (PMID 12710931)
- DAT protein results in increased uptake of 1-Methyl-4-phenylpyridinium (PMID 22206971)
- echinacoside inhibits the reaction [1-Methyl-4-phenylpyridinium results in increased expression of DDIT3] (PMID 27432061)
- Plant Extracts inhibits the reaction [1-Methyl-4-phenylpyridinium results in increased expression of DDIT3 mRNA] (PMID 17631803)
- TXN protein inhibits the reaction [1-Methyl-4-phenylpyridinium results in increased expression of DDIT3 protein] (PMID 24140863)
- DLGAP4 mRNA alternative form inhibits the reaction [1-Methyl-4-phenylpyridinium results in decreased expression of HMGA2 mRNA] (PMID 37822284)
- DLGAP4 mRNA alternative form inhibits the reaction [1-Methyl-4-phenylpyridinium results in decreased expression of HMGA2 protein] (PMID 37822284)
- DLGAP4 mRNA alternative form inhibits the reaction [1-Methyl-4-phenylpyridinium results in increased expression of IL1B protein] (PMID 37822284)
- DLGAP4 mRNA alternative form inhibits the reaction [1-Methyl-4-phenylpyridinium results in increased expression of IL6 protein] (PMID 37822284)
- DLGAP4 mRNA alternative form inhibits the reaction [1-Methyl-4-phenylpyridinium results in increased expression of TNF protein] (PMID 37822284)
- EIF4A3 protein affects the reaction [DLGAP4 mRNA alternative form inhibits the reaction [1-Methyl-4-phenylpyridinium results in decreased expression of HMGA2 mRNA]] (PMID 37822284)
- EIF4A3 protein affects the reaction [DLGAP4 mRNA alternative form inhibits the reaction [1-Methyl-4-phenylpyridinium results in decreased expression of HMGA2 protein]] (PMID 37822284)
- HMGA2 protein affects the reaction [DLGAP4 mRNA alternative form inhibits the reaction [1-Methyl-4-phenylpyridinium results in increased expression of IL1B protein]] (PMID 37822284)
- HMGA2 protein affects the reaction [DLGAP4 mRNA alternative form inhibits the reaction [1-Methyl-4-phenylpyridinium results in increased expression of IL6 protein]] (PMID 37822284)
- HMGA2 protein affects the reaction [DLGAP4 mRNA alternative form inhibits the reaction [1-Methyl-4-phenylpyridinium results in increased expression of TNF protein]] (PMID 37822284)
- DNAJB1 protein inhibits the reaction [1-Methyl-4-phenylpyridinium results in increased expression of SNCA mRNA] (PMID 16678164)
- DNAJB1 protein inhibits the reaction [1-Methyl-4-phenylpyridinium results in increased expression of SNCA protein] (PMID 16678164)
- 3-(2,4-dichloro-5-methoxyphenyl)-2-sulfanyl-4(3H)-quinazolinone affects the reaction [STUB1 protein affects the reaction [1-Methyl-4-phenylpyridinium results in increased expression of DNM1L protein]] (PMID 33472166)
- 3-(2,4-dichloro-5-methoxyphenyl)-2-sulfanyl-4(3H)-quinazolinone inhibits the reaction [1-Methyl-4-phenylpyridinium results in increased expression of DNM1L protein] (PMID 33472166)
- STUB1 protein affects the reaction [1-Methyl-4-phenylpyridinium results in increased expression of DNM1L protein] (PMID 33472166)
- STUB1 protein inhibits the reaction [1-Methyl-4-phenylpyridinium results in increased expression of DNM1L protein] (PMID 33472166)
- 2-(4-morpholinyl)-8-phenyl-4H-1-benzopyran-4-one affects the reaction [1-Methyl-4-phenylpyridinium affects the expression of DYNC1H1 mRNA] (PMID 12710931)
- 2-(4-morpholinyl)-8-phenyl-4H-1-benzopyran-4-one promotes the reaction [1-Methyl-4-phenylpyridinium results in increased expression of EEF1A2 protein] (PMID 37051183)
- EEF1A2 protein affects the reaction [1-Methyl-4-phenylpyridinium results in increased phosphorylation of MTOR protein] (PMID 37051183)
- [EEF1A2 protein affects the susceptibility to 1-Methyl-4-phenylpyridinium] which affects the expression of TP53 mRNA (PMID 37051183)
- [Wortmannin co-treated with 1-Methyl-4-phenylpyridinium] results in increased expression of EEF1A2 protein (PMID 37051183)
- ELAVL1 protein affects the reaction [MIR326 affects the reaction [1-Methyl-4-phenylpyridinium results in increased expression of IL1B mRNA]] (PMID 32968928)
- ELAVL1 protein affects the reaction [MIR326 affects the reaction [1-Methyl-4-phenylpyridinium results in increased expression of IL6 mRNA]] (PMID 32968928)
- ELAVL1 protein affects the reaction [MIR326 affects the reaction [1-Methyl-4-phenylpyridinium results in increased expression of IL6 protein]] (PMID 32968928)
- ELAVL1 protein affects the reaction [MIR326 affects the reaction [1-Methyl-4-phenylpyridinium results in increased expression of NLRP3 protein]] (PMID 32968928)
- ELAVL1 protein affects the reaction [MIR326 affects the reaction [1-Methyl-4-phenylpyridinium results in increased expression of PYCARD protein]] (PMID 32968928)
- ELAVL1 protein affects the reaction [MIR326 affects the reaction [1-Methyl-4-phenylpyridinium results in increased secretion of and results in increased cleavage of IL1B protein]] (PMID 32968928)
- HOTAIR affects the reaction [1-Methyl-4-phenylpyridinium results in increased expression of ELAVL1 mRNA] (PMID 32968928)
- HOTAIR affects the reaction [1-Methyl-4-phenylpyridinium results in increased expression of ELAVL1 protein] (PMID 32968928)
- MIR326 affects the reaction [HOTAIR affects the reaction [1-Methyl-4-phenylpyridinium results in increased expression of ELAVL1 mRNA]] (PMID 32968928)
- MIR326 affects the reaction [HOTAIR affects the reaction [1-Methyl-4-phenylpyridinium results in increased expression of ELAVL1 protein]] (PMID 32968928)
- U 0126 affects the reaction [1-Methyl-4-phenylpyridinium affects the expression of ELAVL4 mRNA] (PMID 12710931)
- 1-Methyl-4-phenylpyridinium results in increased phosphorylation of and affects the localization of ELK1 protein (PMID 26264181)
- ELK1 protein promotes the reaction [1-Methyl-4-phenylpyridinium results in increased expression of MCL1 mRNA] (PMID 26264181)
- ELK1 protein promotes the reaction [1-Methyl-4-phenylpyridinium results in increased expression of MCL1 protein] (PMID 26264181)
- U 0126 affects the reaction [1-Methyl-4-phenylpyridinium affects the expression of EPS8 mRNA] (PMID 12710931)
- TXN protein inhibits the reaction [1-Methyl-4-phenylpyridinium results in increased expression of ERN1 protein] (PMID 24140863)
- 1,3-bis(4-hydroxyphenyl)-4-methyl-5-(4-(2-piperidinylethoxy)phenol)-1H-pyrazole inhibits the reaction [luteolin-7-glucoside inhibits the reaction [1-Methyl-4-phenylpyridinium results in decreased phosphorylation of ESR1 protein]] (PMID 31381935)
- Fulvestrant inhibits the reaction [luteolin-7-glucoside inhibits the reaction [1-Methyl-4-phenylpyridinium results in decreased phosphorylation of ESR1 protein]] (PMID 31381935)
- luteolin-7-glucoside inhibits the reaction [1-Methyl-4-phenylpyridinium results in decreased phosphorylation of ESR1 protein] (PMID 31381935)
- 4-(2-phenyl-5,7-bis(trifluoromethyl)pyrazolo(1,5-a)pyrimidin-3-yl)phenol inhibits the reaction [luteolin-7-glucoside inhibits the reaction [1-Methyl-4-phenylpyridinium results in decreased phosphorylation of ESR2 protein]] (PMID 31381935)
- Fulvestrant inhibits the reaction [luteolin-7-glucoside inhibits the reaction [1-Methyl-4-phenylpyridinium results in decreased phosphorylation of ESR2 protein]] (PMID 31381935)
- luteolin-7-glucoside inhibits the reaction [1-Methyl-4-phenylpyridinium results in decreased phosphorylation of ESR2 protein] (PMID 31381935)
- PPARGC1A protein inhibits the reaction [1-Methyl-4-phenylpyridinium results in decreased expression of ESRRA mRNA] (PMID 26141122)
- PPARGC1A protein inhibits the reaction [1-Methyl-4-phenylpyridinium results in decreased expression of ESRRA protein] (PMID 26141122)
- [1-Methyl-4-phenylpyridinium co-treated with Carbonyl Cyanide m-Chlorophenyl Hydrazone] results in increased localization of EVA1A protein (PMID 36078115)
- [1-Methyl-4-phenylpyridinium co-treated with EVA1A protein] results in decreased phosphorylation of PRKAA1 protein (PMID 36078115)
- [1-Methyl-4-phenylpyridinium co-treated with EVA1A protein] results in decreased phosphorylation of PRKAA2 protein (PMID 36078115)
- Chloroquine inhibits the reaction [1-Methyl-4-phenylpyridinium results in decreased expression of and results in increased degradation of EVA1A protein] (PMID 36078115)
- EVA1A protein inhibits the reaction [[1-Methyl-4-phenylpyridinium co-treated with Cyclosporine] results in increased expression of TOMM20 protein] (PMID 36078115)
- EVA1A protein inhibits the reaction [1-Methyl-4-phenylpyridinium results in increased lipidation of and results in increased localization of MAP1LC3B protein] (PMID 36078115)
- EVA1A protein promotes the reaction [1-Methyl-4-phenylpyridinium results in increased expression of PARK protein] (PMID 36078115)
- 1,3-bis(4-hydroxyphenyl)-4-methyl-5-(4-(2-piperidinylethoxy)phenol)-1H-pyrazole inhibits the reaction [luteolin-7-glucoside inhibits the reaction [1-Methyl-4-phenylpyridinium results in decreased expression of FOS protein]] (PMID 31381935)
- 4-(2-phenyl-5,7-bis(trifluoromethyl)pyrazolo(1,5-a)pyrimidin-3-yl)phenol inhibits the reaction [luteolin-7-glucoside inhibits the reaction [1-Methyl-4-phenylpyridinium results in decreased expression of FOS protein]] (PMID 31381935)
- Fulvestrant inhibits the reaction [luteolin-7-glucoside inhibits the reaction [1-Methyl-4-phenylpyridinium results in decreased expression of FOS protein]] (PMID 31381935)
- luteolin-7-glucoside inhibits the reaction [1-Methyl-4-phenylpyridinium results in decreased expression of FOS protein] (PMID 31381935)
- Selegiline inhibits the reaction [1-Methyl-4-phenylpyridinium results in increased expression of FOS mRNA] (PMID 14724376)
- 1-Methyl-4-phenylpyridinium promotes the reaction [JUN protein binds to GADD45A promoter] (PMID 25469469)
- GADD45A results in decreased susceptibility to 1-Methyl-4-phenylpyridinium (PMID 25469469)
- JUN protein promotes the reaction [1-Methyl-4-phenylpyridinium results in increased expression of GADD45A protein] (PMID 25469469)
- pyrazolanthrone inhibits the reaction [1-Methyl-4-phenylpyridinium results in increased expression of GADD45A protein] (PMID 25469469)
- Selegiline inhibits the reaction [1-Methyl-4-phenylpyridinium results in increased expression of GAPDH mRNA] (PMID 14724376)
